Organism: Homo sapiens
Source: OmniPath curated transcription factor targets

Targets, with the resources that list them (14):
- CCR4 (C-C motif chemokine receptor 4): CollecTRI, DoRothEA, TRRUST; PMID 14500650
- CHST4 (carbohydrate sulfotransferase 4): CollecTRI, DoRothEA, ExTRI, TRRUST; PMID 22446378
- CXCR3 (C-X-C motif chemokine receptor 3): ARACNe-GTEx, CollecTRI, DoRothEA, ExTRI, TRRUST; PMID 14500650, 17923685, 21540308
- FUT7 (fucosyltransferase 7): CollecTRI, DoRothEA, ExTRI, NTNU.Curated, TRRUST; PMID 17075044
- GATA3 (GATA binding protein 3): ARACNe-GTEx, CollecTRI, DoRothEA, ExTRI, KEGG, NTNU.Curated, TRRUST; PMID 16520391, 17075044
- IFNG (interferon gamma): CollecTRI, CytReg, DoRothEA, DoRothEA-A, ExTRI, GOA, KEGG, NTNU.Curated, SIGNOR, TRRUST; PMID 10761931, 12370350, 12893768, 12938094, 15007632, 15684054, 15684083, 16434488 and 44 more
- IL10 (interleukin 10): CollecTRI, DoRothEA, ExTRI, SIGNOR, TRRUST; PMID 20154735, 21507199, 22427644
- IL13 (interleukin 13): CollecTRI, CytReg, DoRothEA, GOA, TRRUST; PMID 18504404, 19348920, 23232398
- IL2 (interleukin 2): CollecTRI, ExTRI, SIGNOR; PMID 10761931, 16275766, 24006458
- IL4 (interleukin 4): CollecTRI, CytReg, DoRothEA, ExTRI, KEGG, NTNU.Curated, SIGNOR, TRRUST; PMID 15684054, 16473879, 17195845, 17541280, 18504404, 18819071, 19348920, 20193034 and 4 more
- NELFCD (negative elongation factor complex member C/D): CollecTRI, DoRothEA, TRRUST; PMID 21930963
- ONECUT2 (one cut homeobox 2): CollecTRI, DoRothEA, HTRI, HTRIdb, PAZAR; PMID 18418398
- PTGDR2 (prostaglandin D2 receptor 2): CollecTRI, DoRothEA, TRRUST; PMID 14500650
- YY1 (YY1 transcription factor): CollecTRI, DoRothEA, TRRUST; PMID 21272048

Transcription factor: TBX21 (T-box transcription factor 21)
